Type: protein
Organism: Homo sapiens

Targets:
- [this protein] up-regulates CNTFR by binding. PMID 10966616
- [this protein] up-regulates IL6ST by binding. PMID 9143707

Regulator: CLCF1
Identifier: Q9UBD9
Protein name: Cardiotrophin-like cytokine factor 1